Organism: Escherichia coli K-12 MG1655
Source: RegulonDB 14.5
Location: 1932115-1934604, reverse strand
Promoter sequences: the transcription start is the capital letter

Genes in order:
1. edd (b1851): phosphogluconate dehydratase
2. eda (b1850): KHG/KDPG aldolase

Transcription units:
- edd, eda, from promoter eddp (sigma70), start -109 from edd, sequence ttttacactttcaggcctcgtgcggattcacccacgaggctttttttattacactgactgAaacgtttttgccctatgagc; repressed by KdgR, Cra, GntR; ends at a mapped terminator. Strong evidence, PMID 1624451, 31964733, 23274360.
- eda, from promoter edap1, start -353 from eda, sequence caaaagcgaacggaatgccagaattacataaactcatgccgccacttggtgtattattggAccggtgtttcaaaattgcgt; repressed by KdgR; ends at a mapped terminator. Strong evidence, PMID 1624451, 21272324.
- eda, from promoter edap2, start -43 from eda, sequence attattcagcgccttgcgtgaaaaactgtccggtgccgaacagggcgcaacctgtatcacTttttaagacgacaaatttgt; ends at a mapped terminator. Strong evidence, PMID 1624451, 21272324.
- eda, from promoter edap3, start -28 from eda, sequence gcgtgaaaaactgtccggtgccgaacagggcgcaacctgtatcactttttaagacgacaaAtttgtaatcaggcgagagaa; repressed by PhoB-phosphorylated; ends at a mapped terminator. Strong evidence, PMID 1624451, 21272324.

Operon: edd-eda
